The Viral Pore-forming Membrane Fusion Protein-5 (VMFP5) Family (TC 1.G.5)

Transporter Classification Database family. Class 1: Channels/Pores; subclass 1.G: Viral Fusion Pores.

The Vesicular Stomatitis Virus (VSV) G protein and the HSV-1gB fusion protein are of Class III. They do not require proteolytic processing for function and consist of both α- and β-structure. The native trimers remain trimers upon membrane insertion to promote pore formation and fusion (White et al. 2008). The fusogenic transition entails an extensive structural reorganization of G (Roche et al., 2007). In the prefusion form, G has the shape of a tripod with the fusion loops exposed, which point toward the viral membrane with the antigenic sites located at the distal end of the molecule. A large number of G glycoproteins, perhaps organized as in the crystals, act cooperatively to induce membrane merging. Fusion occurs in the endosome in response to the acidic pH. The transmembrane domain in the G protein may induce positive intrinsic curvature and thereby induce formation of fusion pores (Sengupta et al. 2014).